UDP-N,N'-diacetylbacillosamine:tritrans,heptacis-undecaprenyl-phosphate N,N'-diacetylbacillosamine transferase
KEGG reaction R10184

Equation:
UDP-N,N'-diacetylbacillosamine + tritrans,heptacis-Undecaprenyl phosphate <=> UMP + N,N'-Diacetyl-alpha-D-bacillosaminyldiphospho-tritrans,heptacis-undecaprenol

Compounds:
UMP (C00105, C9H13N2O9P)
UDP-N,N'-diacetylbacillosamine (C20357, C19H30N4O16P2)
tritrans,heptacis-Undecaprenyl phosphate (C20420, C55H91O4P)
N,N'-Diacetyl-alpha-D-bacillosaminyldiphospho-tritrans,heptacis-undecaprenol (C20421, C65H108N2O11P2)

Substrate-product pairs:
UMP / UDP-N,N'-diacetylbacillosamine (RC00002)
tritrans,heptacis-Undecaprenyl phosphate / N,N'-Diacetyl-alpha-D-bacillosaminyldiphospho-tritrans,heptacis-undecaprenol (RC00002)

Enzymes:
undecaprenyl phosphate N,N'-diacetylbacillosamine 1-phosphate transferase (EC 2.7.8.36)

Orthologs:
undecaprenyl phosphate N,N'-diacetylbacillosamine 1-phosphate transferase (pglC, K15915)

Cross-references:
RHEA: 34518
